Caption: MicroRNA-mRNA networks in the atherosclerosis signaling pathway after TCDD and Aroclor1254 coexposure in ApoE−/− mice. The atherosclerosis signaling pathway was significantly altered after treatment with TCDD and Aroclor1254. The mRNAs with red meant altered genes after treatment. The solid arrow between miRNA and mRNAs denoted the interaction between miRNAs and mRNAs. Significantly upregulated or downregulated mRNAs: fold change > 2 (p value < 0.05) or fold change < 2 (p value < 0.05). Significantly upregulated genes or downregulated miRNAs: fold change > 1.5 (p value < 0.05) or fold change < 1.5 (p value < 0.05), respectively.
Paper: 2,3,7,8-Tetrachlorodibenzo-p-dioxin (TCDD) and Polychlorinated Biphenyl Coexposure Alters the Expression Profile of MicroRNAs in the Liver Associated with Atherosclerosis. Qiuli Shan, et al. Biomed Res Int. 2020;2020:2652756. PMC7443005, F6
Pathway figure: MicroRNA-mRNA networks in the atherosclerosis signaling pathway after TCDD and Aroclor1254 coexposure in ApoE−/− mice
